# UBIAD1
Organism: Homo sapiens
Identifier: Q9Y5Z9
Protein name: UbiA prenyltransferase domain-containing protein 1

Regulation collected from pathway and interaction resources:
1. AR (Androgen receptor) regulates transcription of UBIAD1 [HTRIdb; PMID 20610535]
2. E2F1 (Transcription factor E2F1) regulates transcription of UBIAD1 [HOCOMOCO, PAZAR, DoRothEA confidence C; PMID 21310950]
3. SMARCA4 (SWI/SNF-related matrix-associated actin-dependent regulator of chromatin subfamily A member 4) regulates transcription of UBIAD1 [PAZAR; PMID 19505939]
4. TRIM28 (Transcription intermediary factor 1-beta) regulates transcription of UBIAD1 [PAZAR; PMID 17542650]
5. YY1 (Transcriptional repressor protein YY1) induces transcription of UBIAD1 [ENCODE-proximal, Pavlidis2021; PMID 25772619]
6. hsa-miR-4644 targets the mRNA of UBIAD1 [miRTarBase; PMID 33194029]
7. Binding partners, no direction known: HMGCR [HINT, IntAct, Lit-BM-17; PMID 23169578, 33961781]

Intercellular roles and location: intracellular, transmembrane